Pathway: 1-deoxy-D-xylulose 5-phosphate biosynthesis
Organism: Rhodopseudomonas palustris (strain BisB5)

Class: Metabolic intermediate biosynthesis

Sub-pathway: 1-deoxy-D-xylulose 5-phosphate from D-glyceraldehyde 3-phosphate and pyruvate
Step 1 of 1: 1-deoxy-D-xylulose-5-phosphate synthase, gene dxs (RPD_4305), UniProt Q130G7, EC 2.2.1.7
  D-glyceraldehyde 3-phosphate + pyruvate + H(+) = 1-deoxy-D-xylulose 5-phosphate + CO2 [RHEA:12605]
  Cofactors: Mg(2+), thiamine diphosphate
  Evidence for the pathway: by sequence model
